ribonuclease HII RNAse HII (rnhB, PA3642)

Organism: Pseudomonas aeruginosa PAO1
Location: Cytoplasmic
General function: DNA metabolic process
Specific function: polynucleotide adenylyltransferase activity, nucleic acid binding, RNA-DNA hybrid ribonuclease activity

Reactions
a RNA-DNA hybrid + n H2O => DNA + n a nucleoside 5'-monophosphate

Gene Ontology
Function: polynucleotide adenylyltransferase activity; nucleic acid binding; RNA-DNA hybrid ribonuclease activity
Process: DNA metabolic process